Pathway figure: Hippo-YAP pathway in various cardiovascular diseases: Focusing on the inflammatory response
Paper: The Hippo-YAP pathway in various cardiovascular diseases: Focusing on the inflammatory response. Ancheng Zheng, et al. Front Immunol. 2022;13:971416. PMC9433876, F2
Text mining of the figure suggests these Homo sapiens genes: MST1, IFNG, TLR2, TLR4, SPP1, CXCL1, CSF1, ARG1, CD163, CXCL12

Caption: Cell type-dependent Hippo-YAP pathway regulate the inflammation response after Myocardial infarction. Cardiomyocyte-specific YAP inhibits inflammatory cells infiltration, including macrophages and neutrophils, and pro-inflammatory cytokines production through interacting with TLRs (toll-like receptors), thus improve cardiac function. Epicardial-specific YAP increases Tregs (T-regulatory cells) recruitment to inhibit macrophage infiltration and pro-inflammatory cytokines production through affecting IFN-γ (interferon γ) expression. Macrophage-specific knockdown of YAP decreases the accumulation of pro-inflammatory macrophages and enhances the accumulation of anti-inflammatory macrophages through regulating the expression of Spp1 (secreted phosphoprotein 1), IL6 (interleukin 6), ARG1 (arginase 1), CD163 to improve cardiac function. Cardiac fibroblast-specific knockdown of YAP inhibits fibroinflammatory response to decrease the recruitment of inflammatory cells, the production of pro-inflammatory cytokines and improve heart function. CSF1, colony stimulating factor 1; CXCL1, C-X-C Motif Chemokine Ligand 1; CXCL12, C-X-C Motif Chemokine Ligand 12; PRRs, pattern recognition receptors.
